Organism: Homo sapiens

Regulation collected from pathway and interaction resources:
1. PRLR (Prolactin receptor) acts on [this gene product] [Cellinker; PMID 32589946]
2. AR (Androgen receptor) regulates transcription of [this gene product] [HTRIdb; PMID 20610535]
3. E2F4 (Transcription factor E2F4) regulates transcription of [this gene product] [HTRIdb; PMID 17531812]
4. SMARCA4 (SWI/SNF-related matrix-associated actin-dependent regulator of chromatin subfamily A member 4) regulates transcription of [this gene product] [PAZAR; PMID 19505939]

Intercellular roles and location: adhesion, cell adhesion, intracellular, plasma membrane, plasma membrane transmembrane, transmembrane, transmembrane predicted

Target: EMC1
Identifier: Q8N766
Protein name: ER membrane protein complex subunit 1